Reaction: 2 oxidized [2Fe-2S]-[ferredoxin] (MNXM1089881) + a 1-acyl-2-[(7Z)-hexadecenoyl]-glycerolipid (MNXM151675) + 2 H2O (WATER) = 2 reduced [2Fe-2S]-[ferredoxin] (MNXM1089882) + a 1-acyl-2-hexadecanoyl-glycerolipid (MNXM151676) + O2 (MNXM735438)
Not balanced or not checked.
Compounds:
- oxidized [2Fe-2S]-[ferredoxin] (MNXM1089881; rheaG:10000)
- a 1-acyl-2-[(7Z)-hexadecenoyl]-glycerolipid (MNXM151675; chebi:87000), C20H34O5*2, charge 0, SMILES [*]OC[C@@H](COC([*])=O)OC(=O)CCCCC/C=C\CCCCCCCC
- H2O (WATER; mnx:WATER), H2O, charge 0, SMILES [H]O[H]
- reduced [2Fe-2S]-[ferredoxin] (MNXM1089882; rheaG:10001)
- a 1-acyl-2-hexadecanoyl-glycerolipid (MNXM151676; chebi:86999), C20H36O5*2, charge 0, SMILES [*]OC[C@@H](COC([*])=O)OC(=O)CCCCCCCCCCCCCCC
- O2 (MNXM735438; chebi:15379), O2, charge 0, SMILES O=O

The same reaction in each source database:
- Rhea: a 1-acyl-2-hexadecanoyl-glycerolipid + 2 reduced [2Fe-2S]-[ferredoxin] + O2 + 2 H(+) = a 1-acyl-2-[(7Z)-hexadecenoyl]-glycerolipid + 2 oxidized [2Fe-2S]-[ferredoxin] + 2 H2O

Names: palmitoyl-[glycerolipid] 7-desaturase
EC numbers: 1.14.19.42 (palmitoyl-[glycerolipid] 7-desaturase)
Source identifiers: Rhea 46756
MetaNetX MNXR168934
